Drug: Isoconazole nitrate (JAN)
KEGG drug D01480
Also called: Adestan-G (TN)

Properties
* Formula: C18H14Cl4N2O. HNO3
* Exact mass: 476.9817
* Mol weight: 479.13

Efficacy
* Antifungal, Ergosterol biosynthesis inhibitor

Targets
* sterol 14alpha-demethylase

Pathways of the targets
* Steroid biosynthesis (ko00100)

Interactions
* Drug interaction

Class
* Antifungal
* DG01883  Imidazole antifungal

Classification
* Anatomical Therapeutic Chemical (ATC) classification > D DERMATOLOGICALS > D01 ANTIFUNGALS FOR DERMATOLOGICAL USE > D01A ANTIFUNGALS FOR TOPICAL USE > D01AC Imidazole and triazole derivatives > D01AC05 Isoconazole
* Anatomical Therapeutic Chemical (ATC) classification > G GENITO URINARY SYSTEM AND SEX HORMONES > G01 GYNECOLOGICAL ANTIINFECTIVES AND ANTISEPTICS > G01A ANTIINFECTIVES AND ANTISEPTICS, EXCL. COMBINATIONS WITH CORTICOSTEROIDS > G01AF Imidazole derivatives > G01AF07 Isoconazole
* Therapeutic category of drugs in Japan > 2  Agents affecting individual organs > 25  Urogenital and anal organ agents > 252  Genital organ agents > 2529  Others
* Therapeutic category of drugs in Japan > 2  Agents affecting individual organs > 26  Epidermides > 265  Antiparasitic dermatosis agents > 2655  Imidazoles
* Classification of Japanese OTC drugs > Drugs for women > 51 Other drugs for women
* Risk category of Japanese OTC drugs > First-class OTC drugs > Inorganic and organic chemicals > Isoconazole
* Drug groups > Antifungal > DG01883  Imidazole antifungal > DG00365  Isoconazole
* Drug classes > Antifungal > DG01883  Imidazole antifungal
* Antimicrobials > Antifungals > Ergosterol biosynthesis inhibitor > Imidazole
* Rx-to-OTC switch list in Japan [br08314.html]

Comment
* Imidazole derivative
* Therapeutic category: 2529 2655
* ATC code: D01AC05 G01AF07
* Chemical structure group: DG00365
* Product (DG00365): D01480<JP>

Cross-references
* CAS: 24168-96-5
* PubChem: 7848543
* LigandBox: D01480
* NIKKAJI: J290.379B
